Organism: not recorded

Reactions catalysed:
2-Hydroxyglutarate + NADP <= Oxoglutaric acid + NADPH
Oxoglutaric acid + NADPH => NADP + L-2-Hydroxyglutaric acid

Enzyme or complex: mutIDH2 (mutant Isocitrate dehydrogenase 2 [NADP], mitochondrial, IDH2, UniProt H0YLL5)